Diamide
Mus musculus, Comparative Toxicogenomics Database, MeSH D003958

Diamide results in decreased activity of protein:
- Xpa (PMID 15265038)

Interactions in context:
- [NFE2L2 affects the susceptibility to sulforaphane] which affects the susceptibility to Diamide (PMID 19303893)

Effects on cell and tissue processes:
- Diamide results in increased glycogen catabolic process, in Hepatocytes, Cells, Cultured (PMID 8690080)
- Dithiothreitol inhibits the reaction [Diamide results in increased glycogen catabolic process], in Hepatocytes, Cells, Cultured (PMID 8690080)
- Fructose inhibits the reaction [Diamide results in increased glycogen catabolic process], in Hepatocytes, Cells, Cultured (PMID 8690080)
